Causal activity model. Organism: Homo sapiens.

1. activity of UPP2 [direct assay: PMID 12849978]
   is causally upstream of or within dCMP catabolic process [direct assay: PMID 12849978]
2. deoxyuridine phosphorylase activity, enabled by UPP2 [direct assay: PMID 12849978]

Gene products: UPP2

Model: UPP2 (HGNC:23061)